CHMP4C (chromatin modifying protein 4C)
Signalling relations curated in SPIKE. Organism: Homo sapiens.

Upstream: TP53 activates (+) CHMP4C by transcription regulation. Automated transfer [Riley 2008, PMID 18431400]
Interacts with: STAMBP [PMID 17711858]; USP8 [PMID 17711858, 19302785]; PDCD6IP (IP) [PMID 16189514]; USP54 [PMID 19302785]